Reaction: H2O + Succinyl-IKASEPPVRR-NH2 <-> Succinyl-IKA + SEPPVRR-NH2 (SABIO-RK)

Human herpesvirus 6: Serine endopeptidases (EC 3.4.21).
  - Succinyl-IKASEPPVRR-NH2 + H2O => SEPPVRR-NH2 + Succinyl-IKA; recombinant; pH 8.5, 21 °C; kcat 0.1833 s^-1, Km(Succinyl-IKASEPPVRR-NH2) 0.0062 M, kcat/Km(Succinyl-IKASEPPVRR-NH2) 33.33 M^-1 s^-1